# V-type H+-transporting ATPase 16kDa proteolipid subunit
KEGG ortholog K02155
Symbol: ATPeV0C, ATP6L

Pathways
* Oxidative phosphorylation (map00190)
* Metabolic pathways (map01100)
* Lysosome (map04142)
* Phagosome (map04145)
* Synaptic vesicle cycle (map04721)
* Collecting duct acid secretion (map04966)
* Vibrio cholerae infection (map05110)
* Epithelial cell signaling in Helicobacter pylori infection (map05120)
* Tuberculosis (map05152)
* Human papillomavirus infection (map05165)
* Rheumatoid arthritis (map05323)

Modules
* V-type ATPase, eukaryotes (M00160)

Diseases
* Early-onset epilepsy (H02696)

Genes in model organisms
* Homo sapiens (human): ATP6V0C
* Mus musculus (house mouse): Atp6v0c
* Drosophila melanogaster (fruit fly): Vha16-1, Vha16-2, Vha16-3, Vha16-5, Vha16-4
* Caenorhabditis elegans (nematode): vha-2, vha-1, vha-3
* Saccharomyces cerevisiae (budding yeast): VMA3, VMA11
* Arabidopsis thaliana (thale cress): AVA-P2, AVA-P4, AT2G16510, AVA-P1, VHA-C3
* Rattus norvegicus (rat): Atp6v0c
* Danio rerio (zebrafish): atp6v0ca, atp6v0cb
* Schizosaccharomyces pombe (fission yeast): vma11, vma3
* Oryza sativa japonica (Japanese rice): 4324550, 4329623, 4337563, VATP-P1, 4351612

Cross-references
* COG: COG0636
* TC: 3.A.2.2

References
* Cipriano DJ et al. Structure and regulation of the vacuolar ATPases. Biochim Biophys Acta 1777:599-604 (2008) doi:10.1016/j.bbabio.2008.03.013
* Jefferies KC et al. Function, structure and regulation of the vacuolar (H+)-ATPases. Arch Biochem Biophys 476:33-42 (2008) doi:10.1016/j.abb.2008.03.025
* Umemoto N et al. VMA11, a novel gene that encodes a putative proteolipid, is indispensable for expression of yeast vacuolar membrane H(+)-ATPase activity. J Biol Chem 266:24526-32 (1991) PMID:1837023
